Oxo-eicosatetraenoates
======================

SwissLipids class SLM:000501313.
Parent class: Eicosanoid derivatives
Formula: C20H29O3
ChEBI: CHEBI:131859
Lipid structures in the class: 7